Pathway figure: SphK1/S1P/S1PR1 feed-forward loop sustain signals promoting colon tumorigenesis.Notes: SphK1 produces S1P, which is kept in the cell and/or is exported in the extracellular milieu
Paper: S1pping fire: Sphingosine-1-phosphate signaling as an emerging target in inflammatory bowel disease and colitis-associated cancer. Emilie Degagné, et al. Clin Exp Gastroenterol. 2014;7:205-214. PMC4085325, F4
Possible Homo sapiens genes, matched automatically to the figure's text: SPNS2, S1PR1, SPHK1, STAT3

Caption: SphK1/S1P/S1PR1 feed-forward loop sustain signals promoting colon tumorigenesis.Notes: SphK1 produces S1P, which is kept in the cell and/or is exported in the extracellular milieu. Extracellular S1P activates S1PR1 which, in turn, activates the JAK2/STAT3 pathway. STAT3 is one of the transcription factors involved in the regulation of IL-6 and S1PR1 expression. Intracellular S1P can activate NFκB, a transcriptional regulator of SphK1. All these pathways are interrelated in an amplification loop, allowing for the sustained activation of STAT3, which is involved in cell transformation and tumor progression. Bent arrows indicate transcriptional regulation.Abbreviations: SphK, sphingosine kinase; S1P, sphingosine-1-phosphate; S1PR, sphingosine-1-phosphate receptor; STAT3, signal transducer and activator of transcription 3; IL, interleukin; NFκB, nuclear factor kappa-light-chain-enhancer of activated B cells; JAK2, Janus kinase 2; SPNS2, spinster homolog 2; ABC, ATP Binding Cassette; ATP, adenosine triphosphate.
